RHEA:16041: 1,3-beta-oligoglucan phosphorylase

Enzyme classification: EC 2.4.1.30, 1,3-beta-oligoglucan phosphorylase; EC 2.4.1.97, 1,3-beta-D-glucan phosphorylase
Equation: [(1->3)-beta-D-glucosyl](n) + phosphate = [(1->3)-beta-D-glucosyl](n-1) + alpha-D-glucose 1-phosphate
Left side:
- [(1->3)-beta-D-glucosyl](n): POLYMER:11146; formula H2O(C6H10O5)n, charge (0)(0)n; polymer of CHEBI:37671
- phosphate [hydrogenphosphate]: CHEBI:43474; formula HO4P, charge -2; SMILES O=P([O-])([O-])O
Right side:
- [(1->3)-beta-D-glucosyl](n-1): POLYMER:14304; formula H2O(C6H10O5)n-1, charge (0)(0)n-1; polymer of CHEBI:37671
- alpha-D-glucose 1-phosphate [α-D-glucose 1-phosphate(2−)]: CHEBI:58601; formula C6H11O9P, charge -2; SMILES O=P([O-])([O-])O[C@H]1O[C@H](CO)[C@@H](O)[C@H](O)[C@H]1O
Status: approved, chemically balanced.
Gene Ontology function: GO:0047515 1,3-beta-oligoglucan phosphorylase activity
Cross-references: MetaCyc 13-BETA-OLIGOGLUCAN-PHOSPHORYLASE-RXN; KEGG R03116

Literature: PMID:30819804, PMID:6066292, PMID:6066291
